Target: CCT8
Organism: Homo sapiens
Identifier: P50990
Protein name: T-complex protein 1 subunit theta

Regulation collected from pathway and interaction resources:
- MAP3K3 (Mitogen-activated protein kinase kinase kinase 3) acts on CCT8 [HINT, PhosphoPoint, SPIKE; PMID 14743216, 32707033, 17145710]
- MAP3K1 (Mitogen-activated protein kinase kinase kinase 1) acts on CCT8 [PhosphoPoint, SPIKE; PMID 14743216, 17145710]
- TBK1 (Serine/threonine-protein kinase TBK1) acts on CCT8 [PhosphoPoint, SPIKE; PMID 14743216, 17145710]
- ELK1 (ETS domain-containing protein Elk-1) induces transcription of CCT8 [ExTRI, NTNU.Curated, RegNetwork, TRED, DoRothEA confidence D; PMID 12788937]
- ELK3 (ETS domain-containing protein Elk-3) induces transcription of CCT8 [ExTRI, GOA, NTNU.Curated; PMID 12788937]
- ELK4 (ETS domain-containing protein Elk-4) induces transcription of CCT8 [NTNU.Curated; PMID 12788937]
- Binding partners, no direction known: ACTB [HINT, HPRD; PMID 35271311, 38307855, 10748209]; CCT6A [HINT, IntAct; PMID 30955883, 31253771, 33836586, 35271311, 35449234, 36493755, 37193829, 37852256, 38307855, 30021884, 32814053]; TCP1 [HINT, IntAct; PMID 30955883, 33836586, 35271311, 35449234, 36493755, 37193829, 37852256, 38307855, 30021884]

Intercellular roles and location: ecm, intracellular
NetPath pathways: T Cell Receptor (TCR)